Possible Homo sapiens genes, matched automatically to the figure's text: CAMKK2, TXNIP, HMGCR, ULK1, GYS1

Caption: The AMPK pathway activation and energy homeostasis. Under energy stress, AMPK is phosphorylated at Thr 172 by LKB1 in response to variations in AMP: ADP/ATP ratios. Other upstream kinases such as calmodulin-dependent protein kinase kinase 2 (CAMKK2) activated by intracellular calcium and transforming growth factor-β-activated kinase (TAK1) represent alternative AMPK activation forms. In this context, AMPK-activated can repress anabolic processes and increase catabolism to restore energy balance. AMPK suppresses the ATP-consuming anabolic pathways by direct phosphorylation and inhibition of several proteins: mTORC1, acetyl-CoA carboxylase (ACC1), SREBP (sterol response coactivator), HMGCoA reductase (HMGCR), which play critical roles in protein, fatty acid, sterol, and cholesterol synthesis, respectively. AMPK prevents glycogen storage by inhibitory phosphorylation of the glycogen synthases (GYS1 and GYS2). In addition, AMPK also stimulates the catabolic pathways to produce ATP by several mechanisms. First, increasing glucose utilization by phosphorylation and inactivation of domain family member 1 (TBC1D1) and thioredoxin-interacting protein (TXNIP), which control the translocation of glucose transporters GLUT4 and GLUT1 to the plasmatic membrane, respectively. Second, AMPK increases glucose flux along the glycolytic pathway by PFKFB3 (6-phosphofructo-2-kinase/fructose-2,6-biphosphatase 3) phosphorylation, which affects the PFK1 activity, a rate-limiting enzyme in glycolysis. AMPK indirectly stimulates fatty acids transport into the mitochondria by ACC2 inhibition, in turn promoting fatty oxidation. On the other hand, AMPK induces autophagy directly by ULK1 phosphorylation, a kinase essential for autophagy, and indirectly by mTORC1 inactivation. The arrows indicate: →, activation signals; ┴, inhibition signals.
Paper: Signaling Pathways Involved in Nutrient Sensing Control in Cancer Stem Cells: An Overview. Martha Robles-Flores, et al. Front Endocrinol (Lausanne). 2021;12:627745. PMC8020906, F4
Pathway figure: AMPK pathway activation and energy homeostasis
